Drug group: CYP3A7 substrate
KEGG drug group DG03121

Class:
* Metabolizing enzyme substrate

Members:
* D11406  Risdiplam (JAN/USAN/INN)  <JP/US>
